thiocyanate
Rattus norvegicus, Comparative Toxicogenomics Database, MeSH C031760

Effects on cell and tissue processes:
- [Iodine deficiency co-treated with Selenium deficiency co-treated with thiocyanate] results in increased cell death, in Thyroid Gland (PMID 14500569)
- Methimazole inhibits the reaction [[Iodine deficiency co-treated with Selenium deficiency co-treated with thiocyanate] results in increased cell death], in Thyroid Gland (PMID 14500569)
